Oxidative Phosphorylation in Homo sapiens
Subsystem of iAB_RBC_283, a genome-scale metabolic model of Homo sapiens. It holds 1 reaction and 1 gene.

- H2O + Diphosphate -> H+ + 2 Phosphate in the cytosol. Inorganic diphosphatase (EC 3.6.1.1), encoded by PPA2 or PPA2 or PPA2 or PPA2.